MMFT-7 (cpd47963) in ModelSEED biochemistry

formula C56H87NO38, charge 0, mass 1382.287; SMILES CO[C@H]1[C@H](O[C@H]2[C@H](O)[C@@H](O)[C@H](Oc3ccc(CC4NC(=O)C(=O)C4(C)C)cc3)O[C@@H]2CO)O[C@H](CO)[C@@H](O[C@@H]2O[C@H](CO)[C@@H](O[C@@H]3O[C@H](CO)[C@@H](O[C@@H]4O[C@H](CO)[C@@H](O[C@@H]5O[C@H](CO)[C@@H](O[C@@H]6O[C@H](CO)[C@@H](O)[C@H](O)[C@H]6O)[C@H](O)[C@H]5O)[C@H](O)[C@H]4O)[C@H](O)[C@H]3O)[C@H](O)[C@H]2O)[C@@H]1O; InChIKey HAGIQIDTXFFVOX-JWFIEJQOSA-N

Synonyms: [(beta-D-glucosyl)-(1->4)]5-(2-O-methyl-beta-D-glucosyl)-(1->4)-(beta-D-glucosyl)-O-mycofactocinone

MetaCyc CPD-22897

Formed in:
- UDP-glucose + MMFT-6 <=> UDP + H+ + MMFT-7 (rxn59806)
Consumed in:
- UDP-glucose + MMFT-7 <=> UDP + H+ + MMFT-8 (rxn60570)